Ion Channels and Their Functional Role in Vascular Endothelium (SMP0063778, PW064770)

Organism: Homo sapiens
Category: Protein Pathway / Transport/Degradation; Cellular Response

Summary
In endothelial cell, ion channels such as agonist-activated nonselective Ca(2+)-permeable cation channels, cyclic nucleotide-activated nonselective cation channels, and store-operated Ca(2+) channels or capacitative Ca(2+) entry are controlled by intracellular Ca(2+) signals. Some of the channels are expressed by trp gene family. Ca(2+) entry is also controlled by large-conductance Ca(2+)-dependent BK(Ca) channels (slo), inwardly rectifying K(+) channels, Ca(2+)-activated Cl(-) channel and volume-regulated anion channel (VRAC). VRAC channels can also transport organic osmolytes and amino acid.

Proteins
Adenylate cyclase type 10 (ADCY10, Q96PN6); Short transient receptor potential channel 7 (TRPC7, Q9HCX4); Short transient receptor potential channel 4 (TRPC4, Q9UBN4); Short transient receptor potential channel 3 (TRPC3, Q13507); cGMP-dependent protein kinase 2 (PRKG2, Q13237); Transient receptor potential cation channel subfamily V member 4 (TRPV4, Q9HBA0); cGMP-dependent protein kinase 1 (PRKG1, Q13976); Potassium voltage-gated channel subfamily KQT member 2 (KCNQ2, O43526); Guanylate cyclase soluble subunit alpha-2 (GUCY1A2, P33402); Guanylate cyclase soluble subunit beta-1 (GUCY1B1, Q02153); Guanylate cyclase soluble subunit alpha-3 (GUCY1A1, Q02108); Nitric oxide synthase, endothelial (NOS3, P29474); Potassium voltage-gated channel subfamily KQT member 3 (KCNQ3, O43525); Potassium voltage-gated channel subfamily KQT member 4 (KCNQ4, P56696); Potassium voltage-gated channel subfamily KQT member 5 (KCNQ5, Q9NR82); Guanylate cyclase soluble subunit beta-2 (GUCY1B2, O75343)

Metabolites
Adenosine triphosphate; Calcium; Cyclic GMP; Guanosine triphosphate; Nitric oxide; Pyrophosphate; cAMP

Reactions
1. Transport: 3 Calcium [Extracellular Space] => 3 Calcium [Cytoplasm]; transporter: Potassium voltage-gated channel, KQT-like subfamily (KCNQ2, KCNQ3, KCNQ5, KCNQ4)
2. Guanosine triphosphate => Cyclic GMP; catalyst: Soluble guanylyl cyclase (GUCY1B1, GUCY1A1, GUCY1A2, GUCY1B2); in Cytoplasm
3. Nitric-oxide synthase, endothelial (NOS3) => Nitric oxide
4. Adenosine triphosphate => Pyrophosphate + cAMP; catalyst: Adenylate cyclase type 10 (ADCY10); in Cytoplasm

Regulation
Calcium activates (+) Nitric-oxide synthase, endothelial (NOS3)
Nitric oxide activates (+) Soluble guanylyl cyclase (GUCY1B1, GUCY1A1, GUCY1A2, GUCY1B2)
cAMP activates (+) Transient receptor potential cation channel (TRPC4, TRPC7, TRPV4, TRPC3)
Cyclic GMP activates (+) Transient receptor potential cation channel (TRPC4, TRPC7, TRPV4, TRPC3)
Cyclic GMP activates (+) cGMP-dependent protein kinase (PRKG2, PRKG1)
cGMP-dependent protein kinase (PRKG1, PRKG2) inhibits (-) Potassium voltage-gated channel, KQT-like subfamily (KCNQ2, KCNQ3, KCNQ5, KCNQ4)

References
PMID 11581493, PMID 8661128, PMID 8500562, PMID 12690205, PMID 27108799, PMID 3095147, PMID 16710414, PMID 10749992, PMID 9707596, PMID 11067869, PMID 11423534